A biochemical reaction

Equation:
14alpha-Methylsteroid + 3 [Reduced NADPH---hemoprotein reductase] + 3 Oxygen <=> Delta14-Steroid + Formate + 3 [Oxidized NADPH---hemoprotein reductase] + 4 H2O

Compounds:
* H2O (C00001, H2O)
* Oxygen (C00007, O2)
* Formate (C00058, CH2O2)
* [Reduced NADPH---hemoprotein reductase] (C03024)
* [Oxidized NADPH---hemoprotein reductase] (C03161)
* 14alpha-Methylsteroid (C21918, C20H34)
* Delta14-Steroid (C21919, C19H30)

Name of this reaction: sterol,[reduced NADPH---hemoprotein reductase]:oxygen oxidoreductase (14-methyl cleaving)
KEGG reaction R12118

Enzymes:
* sterol 14alpha-demethylase (EC 1.14.14.154)

Comment:
* three-step reaction (see R12119+R12120+R12121)

Cross-references:
* RHEA: 54031
